A KEGG ortholog group

Functional classification
KEGG Orthology (KO) > Not Included in Pathway or Brite > Unclassified: metabolism > Enzymes with EC numbers
Enzymes > 2. Transferases > 2.4  Glycosyltransferases > 2.4.1  Hexosyltransferases > 2.4.1.372  this ortholog

The ortholog described above: mutansucrase
KEGG ortholog K23974
Symbol: gtfJ
EC: 2.4.1.372

Cross-references
COG: COG5263
CAZy: GH70

References
Simpson CL et al. Four glucosyltransferases, GtfJ, GtfK, GtfL and GtfM, from Streptococcus salivarius ATCC 25975. Microbiology 141 ( Pt 6):1451-60 (1995) PMID:7545511
Puanglek S et al. In vitro synthesis of linear alpha-1,3-glucan and chemical modification to ester derivatives exhibiting outstanding thermal properties. Sci Rep 6:30479 (2016) doi:10.1038/srep30479
